WYE-687
Type: chemical
Organism: Homo sapiens
Identifier: CID:25229450

Targets:
WYE-687 (chemical) down-regulates MTOR by chemical inhibition. Other